loxoribine
organism not stated, Comparative Toxicogenomics Database, MeSH C068562

Loxoribine binds to protein:
- TLR7 (PMID 15777634)
